L-isoleucine biosynthesis in Salinibacter ruber (strain DSM 13855 / M31)

Class: Amino-acid biosynthesis

Sub-pathway: L-isoleucine from 2-oxobutanoate
Step 2 of 4: Ketol-acid reductoisomerase (NADP(+)), gene ilvC (SRU_2147), UniProt Q2S0M9, EC 1.1.1.86
  (2R)-2,3-dihydroxy-3-methylbutanoate + NADP(+) = (2S)-2-acetolactate + NADPH + H(+) [RHEA:22068]
  (2R,3R)-2,3-dihydroxy-3-methylpentanoate + NADP(+) = (S)-2-ethyl-2-hydroxy-3-oxobutanoate + NADPH + H(+) [RHEA:13493]
  Cofactors: Mg(2+)
  Evidence for the pathway: by sequence model
